3-hydroxy-heptanoyl-CoA (cpd31746) in ModelSEED biochemistry

formula C28H44N7O18P3S, charge -4, mass 891.673; SMILES CCCCC(O)CC(=O)SCCNC(=O)CCNC(=O)[C@H](O)C(C)(C)COP(=O)([O-])OP(=O)([O-])OC[C@H]1O[C@@H](n2cnc3c(N)ncnc32)[C@H](O)[C@@H]1OP(=O)([O-])[O-]; InChIKey VISQBWUSDZWVMM-FPVIQYCMSA-J

MetaCyc CPD-15659

Formed in:
- H2O + NAD + O2 + CoA + (3R)-hydroxy-nonanoyl-CoA => NADH + Acetyl-CoA + H2O2 + H+ + 3-hydroxy-heptanoyl-CoA (rxn43644)
Consumed in:
- H2O + NAD + O2 + CoA + 3-hydroxy-heptanoyl-CoA => NADH + Acetyl-CoA + H2O2 + H+ + CPD-15660 (rxn46007)